MNXR166414: reaction in the MetaNetX namespace

Reaction: (2E)-geranyl diphosphate (MNXM100) = diphosphate (MNXM11) + alpha-pinene (MNXM1364660)
Mass and charge balanced.
Compounds:
- (2E)-geranyl diphosphate (MNXM100; chebi:58057), C10H17O7P2, charge -3, SMILES CC(C)=CCC/C(C)=C/COP(=O)([O-])OP(=O)([O-])[O-]
- diphosphate (MNXM11; chebi:33019), HO7P2, charge -3, SMILES [H]OP(=O)([O-])OP(=O)([O-])[O-]
- alpha-pinene (MNXM1364660; chebi:36740), C10H16, charge 0, SMILES CC1=CCC2CC1C2(C)C

The same reaction in each source database:
- Rhea 25662: (2E)-geranyl diphosphate = alpha-pinene + diphosphate
